Reaction: S-adenosyl-L-homocysteine (MNXM1102167) + tetracenomycin B2 (MNXM12988) + H(+) (MNXM1) = S-adenosyl-L-methionine (MNXM1363767) + tetracenomycin B3 (MNXM3364)
Mass and charge balanced.
Compounds:
- S-adenosyl-L-homocysteine (MNXM1102167; chebi:57856), C14H20N6O5S, charge 0, SMILES NC1=NC=NC2=C1N=CN2[C@@H]1O[C@H](CSCC[C@H]([NH3+])C(=O)[O-])[C@@H](O)[C@H]1O
- tetracenomycin B2 (MNXM12988; chebi:32199), C22H16O8, charge 0, SMILES COC(=O)C1=C(O)C=C2C=C3C(=O)C4=C(C(=O)C3=C(O)C2=C1C)C(O)=CC(OC)=C4
- H(+) (MNXM1; mnx:PROTON), H, charge 1, SMILES [H+]
- S-adenosyl-L-methionine (MNXM1363767; chebi:59789), C15H23N6O5S, charge 1, SMILES C[S+](CC[C@H]([NH3+])C(=O)[O-])C[C@H]1O[C@@H](N2C=NC3=C2N=CN=C3N)[C@H](O)[C@@H]1O
- tetracenomycin B3 (MNXM3364; chebi:32200), C21H14O8, charge 0, SMILES COC1=CC2=C(C(=O)C3=C(O)C4=C(C)C(C(=O)O)=C(O)C=C4C=C3C2=O)C(O)=C1

The same reaction in each source database:
- KEGG: S-Adenosyl-L-methionine + Tetracenomycin B3 <=> S-Adenosyl-L-homocysteine + Tetracenomycin B2
- MetaCyc: S-adenosyl-L-methionine + tetracenomycin B3 => tetracenomycin B2 + S-adenosyl-L-homocysteine
- ModelSEED: S-Adenosyl-L-methionine + Tetracenomycin B3 = S-Adenosyl-homocysteine + Tetracenomycin B2

Names: S-adenosyl-L-methionine:tetracenomycin-B3 O-methyltransferase; ElmP
EC numbers: 2.1.1; 2.1.1.-
Source identifiers: KEGG R06713, MetaCyc RXN-15408, ModelSEED rxn48360
MetaNetX MNXR110476
